EC 3.1.26.8: ribonuclease M5

Reaction catalysed:
- Endonucleolytic cleavage of RNA, removing 21 and 42 nucleotides, respectively, from the 5'- and 3'-termini of a 5S-rRNA precursor
Other names: 5S ribosomal maturation nuclease; RNase M5
Comments:
- Converts the 5S-rRNA precursor from Bacillus subtilis into 5S-rRNA, with 5'-phosphate and 3'-hydroxy groups.
Class: Hydrolases (EC 3.-.-.-) > Acting on ester bonds (EC 3.1.-.-) > Endoribonucleases producing 5'-phosphomonoesters (EC 3.1.26.-)
Cofactors recorded on its proteins: Mg(2+) (22), Mn(2+) (1), Ca(2+) (1)

Swiss-Prot proteins (22 in 20 organisms):
- Bacillus anthracis: rnmV (Q81W01)
- Bacillus cereus (strain ATCC 14579 / DSM 31 / CCUG 7414 / JCM 2152 / NBRC 15305 / NCIMB 9373 / NCTC 2599 / NRRL B-3711): rnmV (Q81JA6)
- Bacillus subtilis (strain 168): rnmV (P37547)
- Borreliella burgdorferi (strain ATCC 35210 / DSM 4680 / CIP 102532 / B31) (Borrelia burgdorferi): rnmV (O51571)
- Clostridium acetobutylicum (strain ATCC 824 / DSM 792 / JCM 1419 / IAM 19013 / LMG 5710 / NBRC 13948 / NRRL B-527 / VKM B-1787 / 2291 / W): rnmV (Q97EW9)
- Clostridium botulinum (strain Hall / ATCC 3502 / NCTC 13319 / Type A): rnmV (A5HXX7)
- Enterococcus faecalis (strain ATCC 700802 / V583): rnmV (Q837A8)
- Fusobacterium nucleatum subsp. nucleatum (strain ATCC 25586 / DSM 15643 / BCRC 10681 / CIP 101130 / JCM 8532 / KCTC 2640 / LMG 13131 / VPI 4355): rnmV (Q8RH71)
- Lactiplantibacillus plantarum (strain ATCC BAA-793 / NCIMB 8826 / WCFS1) (Lactobacillus plantarum): rnmV (F9UU40)
- Lactococcus lactis subsp. lactis (strain IL1403) (Streptococcus lactis): rnmV (Q9CHN9)
- Ligilactobacillus salivarius (strain CECT 5713) (Lactobacillus salivarius): rnmV1 (D8IJV0), rnmV2 (D8IMC7)
- Ligilactobacillus salivarius (strain UCC118) (Lactobacillus salivarius): rnmV1 (Q1WV74), rnmV2 (Q1WSC7)
- Listeria monocytogenes serovar 1/2a (strain ATCC BAA-679 / EGD-e): rnmV (Q8YAE3)
- Mesoplasma florum (strain ATCC 33453 / NBRC 100688 / NCTC 11704 / L1) (Acholeplasma florum): rnmV (Q6F2B5)
- Mycoplasma capricolum subsp. capricolum (strain California kid / ATCC 27343 / NCTC 10154): rnmV (P43041)
- Mycoplasma mycoides subsp. mycoides SC (strain CCUG 32753 / NCTC 10114 / PG1): rnmV (Q6MUM5)
- Mycoplasmoides genitalium (strain ATCC 33530 / DSM 19775 / NCTC 10195 / G37) (Mycoplasma genitalium): rnmV (P47303)
- Mycoplasmoides pneumoniae (strain ATCC 29342 / M129 / Subtype 1) (Mycoplasma pneumoniae): rnmV (P75045)
- Staphylococcus aureus (strain NCTC 8325 / PS 47): rnmV (Q2G0T1)
- Streptococcus pneumoniae (strain ATCC BAA-255 / R6): rnmV (Q8DNC9)
